Compound: Betaine aldehyde hydrate
KEGG compound C07345

[Properties]
* Formula: C5H14NO2
* Exact mass: 120.1025
* Mol weight: 120.17

[Reactions]
* Choline + Oxygen + 2 Reduced ferredoxin + 2 H+ <=> Betaine aldehyde hydrate + H2O + 2 Oxidized ferredoxin (R05739, EC 1.14.15.7)

[Cross-references]
* PubChem: 9552
* ChEBI: 15870
* J-GLOBAL: J2.765.028G
